buprofezin
Laodelphax striatellus, Comparative Toxicogenomics Database, MeSH C083997

Effects on cell and tissue processes:
- buprofezin results in decreased response to insecticide, in Tissues (PMID 28991400)
- [buprofezin results in decreased response to insecticide] which results in decreased susceptibility to buprofezin, in Tissues (PMID 28991400)
